Pathway figure: Personalized Pathway Enrichment Map of Putative Cancer Genes from Next Generation Sequencing Data
Paper: Personalized Pathway Enrichment Map of Putative Cancer Genes from Next Generation Sequencing Data. Peilin Jia, et al. PLoS One. 2012;7(5):e37595. PMC3356304, F6
Text mining of the figure suggests these Homo sapiens genes: EGFR, PTEN, TP53, TP63

Caption: For each sample, the top panel shows the pathway crosstalk map, and the bottom panel shows the genes contributing to the crosstalk. In the top panel, each node represents a pathway with the node color proportional to the pathway enrichment P value. The edge represents crosstalk event between the connected nodes (pathways), with edge width proportional to shared MutGenes and edge color proportional to the P value of the crosstalk event. In the bottom panel, a matrix shows the profile of genes in the significant pathways, with rows for MutGenes and columns for pathways. When a MutGene is observed in a pathway, the corresponding box is in red.
